GluR2/GluR3 receptor signaling upon glutamate binding (Human)
GO-CAM causal activity model. Organism: Homo sapiens, Drosophila melanogaster.

Steps, upstream to downstream:
1. glutamate receptor activity, enabled by GRM3 [author statement supported by traceable reference: PMID 8840013]
   input: GRM2 [PMID 37286794]
   occurs in: plasma membrane [PMID 28655286]
   part of: G protein-coupled glutamate receptor signaling pathway [PMID 37286794]
   small-molecule activator (+): L-glutamate(1-) (located in extracellular region)
   directly positively regulates (+) step 2 (GRM2 glutamate receptor activity) [author statement supported by traceable reference: PMID 8840013]

2. glutamate receptor activity, enabled by GRM2 [direct assay: PMID 37286794]
   input: GNAI1 [PMID 37286794]
   occurs in: plasma membrane [PMID 12011465]
   part of: G protein-coupled glutamate receptor signaling pathway [PMID 37286794]
   directly positively regulates (+) step 3 (GNAI1 G protein activity) [direct assay: PMID 37286794]

3. G protein activity, enabled by GNAI1 [direct assay: PMID 16204467]
   occurs in: cytoplasmic side of plasma membrane [PMID 17635935]
   part of: adenylate cyclase-inhibiting G protein-coupled receptor signaling pathway [PMID 34239069]
Other statements:
- extracellular region

Gene products: GNAI1, GRM2, GRM3